Organism: Actinobacillus succinogenes (strain ATCC 55618 / DSM 22257 / CCUG 43843 / 130Z)

Member: Galactokinase, gene galK (Asuc_1900), UniProt A6VQK2, EC 2.7.1.6
  alpha-D-galactose + ATP = alpha-D-galactose 1-phosphate + ADP + H(+) [RHEA:13553]
  Location: Cytoplasm
  Evidence for the pathway: by sequence model

Pathway: galactose metabolism (carbohydrate metabolism) in Actinobacillus succinogenes (strain ATCC 55618 / DSM 22257 / CCUG 43843 / 130Z).
